MNXR168665: reaction in the MetaNetX namespace

Reaction: (5Z,8Z,11Z,14Z)-eicosatetraenoyl-CoA + 1-O-(9Z-octadecenyl)-sn-glycero-3-phosphate = 1-O-(9Z-octadecenyl)-2-(5Z,8Z,11Z,14Z-eicosatetraenoyl)-sn-glycero-3-phosphate + CoA
Mass and charge balanced.

The same reaction in each source database:
- Rhea 45404: 1-O-(9Z-octadecenyl)-sn-glycero-3-phosphate + (5Z,8Z,11Z,14Z)-eicosatetraenoyl-CoA = 1-O-(9Z-octadecenyl)-2-(5Z,8Z,11Z,14Z-eicosatetraenoyl)-sn-glycero-3-phosphate + CoA
